Pathway figure: Cpx pathway integrates environmental information at several levels
Paper: Signal Integration by the Two-Component Signal Transduction Response Regulator CpxR . Alan J. Wolfe, et al. J Bacteriol. 2008 Apr;190(7):2314-2322. PMC2293188, F8

Caption: Cpx pathway integrates environmental information at several levels. 1, CpxP integrates signals resulting from misfolded proteins; 2, the periplasmic domain of CpxA integrates CpxP-dependent (P-dep), NlpE-dependent (E-dep), and CpxP- and NlpE-independent (P-, E-ind) signals; 3, by receiving phosphoryl groups from several donors, CpxR integrates CpxA-dependent signals and CpxA-independent signals. The CpxA-independent signals include the undefined CpxR-dependent response to ethanol (EtOH) and signals that emanate through acetyl-P and a proposed noncognate SK (SKX). The activity of this SK depends on the status of the Pta-AckA pathway. Disruption of this pathway permits accumulation of a molecule, Y, which directly or indirectly inhibits the transfer of phosphoryl groups from SKX to CpxR. The mediator of the ethanol response, Z, in theory could be SKX.
